Possible Homo sapiens genes, matched automatically to the figure's text: CXCR4, CCR2, TNF, XBP1, VCAM1, VEGFA

Caption: Hypoxia-driven regulation of monocyte migration and inflammatory responses. Hypoxia promotes monocyte recruitment by upregulating chemokine receptors (CXCR4, CCR2) and activating PI3K/AKT and MAPK signaling, thereby enhancing migration and survival. Concurrently, hypoxia-induced endothelial activation increases ICAM-1 and VCAM-1 expression, facilitating monocyte adhesion and trans-endothelial migration. Hypoxia stabilizes HIF-1α, a central regulator of inflammatory responses that induces pro-inflammatory cytokines, including IL-1β, TNF-α, and IL-6, directly or through crosstalk with NF-κB. Endoplasmic reticulum stress further amplifies HIF-1α-dependent cytokine production via the IRE1α/XBP1 pathway and inflammasome activation. The inflammatory outcome is context-dependent, with acute hypoxia favoring pro-inflammatory responses and chronic hypoxia promoting adaptive and resolving programs characterized by VEGFA and heme oxygenase-1 (HO-1) protein expression
Paper: HIF-1α as a Central Regulator of Monocyte Responses to Hypoxia. Nadia Lampiasi, et al. Biology (Basel). 2026 Feb;15(3). PMC12896988, F6
Pathway figure: Hypoxia-driven regulation of monocyte migration and inflammatory responses
